stdh-3, Protein STDH-3 (Caenorhabditis elegans)

Lipid-related gene in the LIPID MAPS Proteome Database (LMP008057). Gene ID 182292. UniProt Q17704.

Synonyms: CELE_C06B3.5
EC Number: 1.1.1.-;
Similarity: Belongs to the short-chain dehydrogenases/reductases (SDR) family. 17-beta-HSD 3 subfamily
Similarity: Belongs to the short-chain dehydrogenases/reductases (SDR) family. 17-beta-HSD 3 subfamily. {ECO:0000305}.
Reactome pathways: Androgen biosynthesis; Fatty acid, triacylglycerol, and ketone body metabolism; Fatty Acyl-CoA Biosynthesis; Metabolism; Metabolism of lipids and lipoproteins; Metabolism of steroid hormones and vitamin D; Synthesis of very long-chain fatty acyl-CoAs; Triglyceride Biosynthesis
GO function: oxidoreductase activity (IEA)
GO process: steroid biosynthetic process (IEA)
Domains: Glucose/ribitol dehydrogenase; NAD(P)-binding domain; Short-chain dehydrogenase/reductase SDR; Short-chain dehydrogenase/reductase, conserved site